Particulate Matter (part 3 of 12)
Rattus norvegicus, Comparative Toxicogenomics Database, MeSH D052638

- SB 203580 inhibits the reaction [Particulate Matter results in increased expression of CHRM3 protein] (PMID 26916448)
- U 0126 inhibits the reaction [[Air Pollutants results in increased abundance of Particulate Matter] which results in increased expression of CHRM3 mRNA] (PMID 39019094)
- U 0126 inhibits the reaction [[Air Pollutants results in increased abundance of Particulate Matter] which results in increased expression of CHRM3 protein] (PMID 39019094)
- U 0126 inhibits the reaction [Particulate Matter results in increased expression of CHRM3 mRNA] (PMID 26916448)
- U 0126 inhibits the reaction [Particulate Matter results in increased expression of CHRM3 protein] (PMID 26916448)
- [Oxygen deficiency co-treated with Blood Glucose deficiency co-treated with Particulate Matter] results in increased expression of CHST1 mRNA (PMID 33729688)
- [Oxygen deficiency co-treated with Blood Glucose deficiency co-treated with Particulate Matter] results in increased expression of CHST11 mRNA (PMID 33729688)
- [Particulate Matter co-treated with Fructose] results in decreased expression of CIDEA mRNA (PMID 23968387)
- [Particulate Matter co-treated with Ozone co-treated with Fructose] results in decreased expression of CIDEA mRNA (PMID 23968387)
- [dan-shen root extract co-treated with Andrographis paniculata extract] inhibits the reaction [[Oxygen deficiency co-treated with Blood Glucose deficiency co-treated with Particulate Matter] results in decreased expression of CKAP2L mRNA] (PMID 33729688)
- [Oxygen deficiency co-treated with Blood Glucose deficiency co-treated with Particulate Matter] results in decreased expression of CKAP2L mRNA (PMID 33729688)
- [Air Pollutants results in increased abundance of Particulate Matter] which results in increased expression of CKM mRNA (PMID 28106813)
- [Air Pollutants results in increased abundance of Particulate Matter] which results in increased expression of CLCA3 mRNA (PMID 28106813)
- [Oxygen deficiency co-treated with Blood Glucose deficiency co-treated with Particulate Matter] results in increased expression of CLCF1 mRNA (PMID 33729688)
- [Oxygen deficiency co-treated with Blood Glucose deficiency co-treated with Particulate Matter] results in decreased expression of CLEC11A mRNA (PMID 33729688)
- [Oxygen deficiency co-treated with Blood Glucose deficiency co-treated with Particulate Matter] results in decreased expression of CLEC3B mRNA (PMID 33729688)
- [Oxygen deficiency co-treated with Blood Glucose deficiency co-treated with Particulate Matter] results in increased expression of CLEC4B2 mRNA (PMID 33729688)
- [Oxygen deficiency co-treated with Blood Glucose deficiency co-treated with Particulate Matter] results in increased expression of CLEC4D mRNA (PMID 33729688)
- [Oxygen deficiency co-treated with Blood Glucose deficiency co-treated with Particulate Matter] results in increased expression of CLEC4E mRNA (PMID 33729688)
- [Oxygen deficiency co-treated with Blood Glucose deficiency co-treated with Particulate Matter] results in increased expression of CLEC5A mRNA (PMID 33729688)
- [Oxygen deficiency co-treated with Blood Glucose deficiency co-treated with Particulate Matter] results in increased expression of CLEC7A mRNA (PMID 33729688)
- [dan-shen root extract co-treated with Andrographis paniculata extract] inhibits the reaction [[Oxygen deficiency co-treated with Blood Glucose deficiency co-treated with Particulate Matter] results in decreased expression of CMPK2 mRNA] (PMID 33729688)
- [Oxygen deficiency co-treated with Blood Glucose deficiency co-treated with Particulate Matter] results in decreased expression of CMPK2 mRNA (PMID 33729688)
- [Particulate Matter co-treated with Ovalbumin] results in increased expression of CNN1 mRNA (PMID 19176365)
- [Oxygen deficiency co-treated with Blood Glucose deficiency co-treated with Particulate Matter] results in increased expression of CNR2 mRNA (PMID 33729688)
- [Air Pollutants results in increased abundance of Particulate Matter] which results in decreased expression of CNTNAP3 mRNA (PMID 28106813)
- [Oxygen deficiency co-treated with Blood Glucose deficiency co-treated with Particulate Matter] results in increased expression of COL12A1 mRNA (PMID 33729688)
- [Oxygen deficiency co-treated with Blood Glucose deficiency co-treated with Particulate Matter] results in decreased expression of COL14A1 mRNA (PMID 33729688)
- [Oxygen deficiency co-treated with Blood Glucose deficiency co-treated with Particulate Matter] results in increased expression of COL18A1 mRNA (PMID 33729688)
- [dan-shen root extract co-treated with Andrographis paniculata extract] inhibits the reaction [[Oxygen deficiency co-treated with Blood Glucose deficiency co-treated with Particulate Matter] results in decreased expression of COL1A1 mRNA] (PMID 33729688)
- [Ovalbumin affects the susceptibility to Particulate Matter] which results in increased expression of COL1A1 mRNA (PMID 19176365)
- [Oxygen deficiency co-treated with Blood Glucose deficiency co-treated with Particulate Matter] results in decreased expression of COL1A1 mRNA (PMID 33729688)
- Poly G inhibits the reaction [Particulate Matter results in increased expression of COL1A1 mRNA] (PMID 30391304)
- SN50 peptide inhibits the reaction [Particulate Matter results in increased expression of COL1A1 mRNA] (PMID 12649123)
- [Oxygen deficiency co-treated with Blood Glucose deficiency co-treated with Particulate Matter] results in decreased expression of COL1A2 mRNA (PMID 33729688)
- Poly G inhibits the reaction [Particulate Matter results in increased expression of COL3A1 mRNA] (PMID 30391304)
- [Ovalbumin affects the susceptibility to Particulate Matter] which results in increased expression of COL5A1 mRNA (PMID 19176365)
- [Air Pollutants results in increased abundance of Particulate Matter] which results in decreased expression of COLGALT2 mRNA (PMID 28106813)
- [Air Pollutants results in increased abundance of Particulate Matter] which results in decreased expression of CORO6 mRNA (PMID 28106813)
- [Air Pollutants results in increased abundance of Particulate Matter] which results in decreased expression of COX4I1 mRNA (PMID 30807911)
- [Air Pollutants results in increased abundance of Particulate Matter] which results in increased expression of COX6A2 mRNA (PMID 28106813)
- [Air Pollutants results in increased abundance of Particulate Matter] which results in decreased expression of CPNE2 mRNA (PMID 33194559)
- [Oxygen deficiency co-treated with Blood Glucose deficiency co-treated with Particulate Matter] results in increased expression of CPNE6 mRNA (PMID 33729688)
- [Tobacco Smoke Pollution results in increased abundance of Particulate Matter] which results in increased phosphorylation of CREB1 protein (PMID 30794693)
- [Oxygen deficiency co-treated with Blood Glucose deficiency co-treated with Particulate Matter] results in increased expression of CRELD2 mRNA (PMID 33729688)
- [Air Pollutants results in increased abundance of Particulate Matter] which results in increased expression of CRP mRNA (PMID 28106813)
- [Air Pollutants results in increased abundance of Particulate Matter] which results in increased expression of CRY1 mRNA (PMID 28106813)
- [Air Pollutants results in increased abundance of Particulate Matter] which results in decreased expression of CRY2 mRNA (PMID 28106813)
- [dan-shen root extract co-treated with Andrographis paniculata extract] inhibits the reaction [[Oxygen deficiency co-treated with Blood Glucose deficiency co-treated with Particulate Matter] results in decreased expression of CRYL1 mRNA] (PMID 33729688)
- [Oxygen deficiency co-treated with Blood Glucose deficiency co-treated with Particulate Matter] results in decreased expression of CRYL1 mRNA (PMID 33729688)
- [Air Pollutants results in increased abundance of Particulate Matter] which affects the activity of CS protein (PMID 30807911)
- [Oxygen deficiency co-treated with Blood Glucose deficiency co-treated with Particulate Matter] results in increased expression of CSF2RB mRNA (PMID 33729688)
- [Oxygen deficiency co-treated with Blood Glucose deficiency co-treated with Particulate Matter] results in increased expression of CSF3R mRNA (PMID 33729688)
- [Oxygen deficiency co-treated with Blood Glucose deficiency co-treated with Particulate Matter] results in decreased expression of CSPG4B mRNA (PMID 33729688)
- [Air Pollutants results in increased abundance of Particulate Matter] which results in decreased expression of CTIF mRNA (PMID 28106813)
- [Air Pollutants results in increased abundance of Particulate Matter] which results in increased expression of CTRB1 mRNA (PMID 28106813)
- [Air Pollutants results in increased abundance of Particulate Matter] which affects the expression of CTSML1 mRNA (PMID 28106813)
- [Air Pollutants results in increased abundance of Particulate Matter] which affects the expression of CTSQ mRNA (PMID 28106813)
- [Air Pollutants results in increased abundance of Particulate Matter] which affects the expression of CTSQL2 mRNA (PMID 28106813)
- [Air Pollutants results in increased abundance of Particulate Matter] which affects the expression of CTSR mRNA (PMID 28106813)
- [Air Pollutants results in increased abundance of Particulate Matter] which results in increased expression of CTSW mRNA (PMID 28106813)
- [Air Pollutants results in increased abundance of [Particulate Matter co-treated with Ozone]] which results in increased expression of CXCL1 mRNA (PMID 36423397)
- [Air Pollutants results in increased abundance of Particulate Matter] which results in increased expression of CXCL1 mRNA (PMID 28106813)
- [[Vehicle Emissions results in increased abundance of Air Pollutants] which results in increased abundance of Particulate Matter] which results in increased expression of CXCL1 mRNA (PMID 35867597)
- [[Vehicle Emissions results in increased abundance of Air Pollutants] which results in increased abundance of Particulate Matter] which results in increased expression of CXCL1 protein (PMID 35867597)
- [dan-shen root extract co-treated with Andrographis paniculata extract] inhibits the reaction [[Oxygen deficiency co-treated with Blood Glucose deficiency co-treated with Particulate Matter] results in decreased expression of CXCL10 mRNA] (PMID 33729688)
- [Oxygen deficiency co-treated with Blood Glucose deficiency co-treated with Particulate Matter] results in decreased expression of CXCL10 mRNA (PMID 33729688)
- [Air Pollutants results in increased abundance of Particulate Matter] which results in increased expression of CXCL13 mRNA (PMID 28106813)
- [Air Pollutants results in increased abundance of Particulate Matter] which results in increased expression of CXCL14 mRNA (PMID 28106813)
- [Oxygen deficiency co-treated with Blood Glucose deficiency co-treated with Particulate Matter] results in decreased expression of CXCL17 mRNA (PMID 33729688)
- [Air Pollutants results in increased abundance of Particulate Matter] which results in increased expression of CXCL2 mRNA (PMID 25119738, 28106813)
- [Air Pollutants results in increased abundance of Particulate Matter] which results in increased expression of CXCL2 protein (PMID 25119738)
- [Oxygen deficiency co-treated with Blood Glucose deficiency co-treated with Particulate Matter] results in increased expression of CXCL2 mRNA (PMID 33729688)
- [[Vehicle Emissions results in increased abundance of Air Pollutants] which results in increased abundance of Particulate Matter] which results in increased expression of CXCL2 mRNA (PMID 35867597)
- [Oxygen deficiency co-treated with Blood Glucose deficiency co-treated with Particulate Matter] results in increased expression of CXCL3 mRNA (PMID 33729688)
- [Air Pollutants results in increased abundance of Particulate Matter] which results in increased expression of CXCL6 mRNA (PMID 28106813)
- [Vehicle Emissions results in increased abundance of Particulate Matter] which results in increased expression of CXCL8 protein (PMID 30692026)
- [Oxygen deficiency co-treated with Blood Glucose deficiency co-treated with Particulate Matter] results in decreased expression of CXCL9 mRNA (PMID 33729688)
- diphenyldiselenide inhibits the reaction [[Vehicle Emissions results in increased abundance of Particulate Matter] which results in increased expression of CXCR2 mRNA] (PMID 36174737)
- [Oxygen deficiency co-treated with Blood Glucose deficiency co-treated with Particulate Matter] results in increased expression of CXCR2 mRNA (PMID 33729688)
- [Vehicle Emissions results in increased abundance of Particulate Matter] which results in increased expression of CXCR2 mRNA (PMID 36174737)
- alpha-Linolenic Acid inhibits the reaction [[Cholesterol co-treated with Particulate Matter] results in increased expression of CYBB protein] (PMID 30672636)
- [Cholesterol co-treated with Particulate Matter] results in increased expression of CYBB protein (PMID 30672636)
- [Ozone co-treated with Particulate Matter] results in increased expression of CYP1A1 mRNA (PMID 23805001)
- [Air Pollutants results in increased abundance of Particulate Matter] which results in decreased expression of CYP26B1 mRNA (PMID 28106813)
- [Oxygen deficiency co-treated with Blood Glucose deficiency co-treated with Particulate Matter] results in decreased expression of CYP26B1 mRNA (PMID 33729688)
- [Oxygen deficiency co-treated with Blood Glucose deficiency co-treated with Particulate Matter] results in increased expression of CYP27B1 mRNA (PMID 33729688)
- [Air Pollutants results in increased abundance of Particulate Matter] which results in decreased expression of CYP2B2 mRNA (PMID 28106813)
- [Oxygen deficiency co-treated with Blood Glucose deficiency co-treated with Particulate Matter] results in increased expression of CYP4F18 mRNA (PMID 33729688)
- [dan-shen root extract co-treated with Andrographis paniculata extract] inhibits the reaction [[Oxygen deficiency co-treated with Blood Glucose deficiency co-treated with Particulate Matter] results in decreased expression of CYS1 mRNA] (PMID 33729688)
- [Oxygen deficiency co-treated with Blood Glucose deficiency co-treated with Particulate Matter] results in decreased expression of CYS1 mRNA (PMID 33729688)
- [Oxygen deficiency co-treated with Blood Glucose deficiency co-treated with Particulate Matter] results in increased expression of CYTIP mRNA (PMID 33729688)
- [Air Pollutants results in increased abundance of Particulate Matter] which results in decreased expression of DBP mRNA (PMID 28106813)
- [Oxygen deficiency co-treated with Blood Glucose deficiency co-treated with Particulate Matter] results in decreased expression of DBP mRNA (PMID 33729688)
- [Air Pollutants results in increased abundance of Particulate Matter] which results in decreased expression of DCBLD2 mRNA (PMID 28106813)
- [Ovalbumin affects the susceptibility to Particulate Matter] which results in increased expression of DCLK1 mRNA (PMID 19176365)
- [Particulate Matter co-treated with Ovalbumin] results in increased expression of DCLK1 mRNA (PMID 19176365)
- [Oxygen deficiency co-treated with Blood Glucose deficiency co-treated with Particulate Matter] results in increased expression of DCP2 mRNA (PMID 33729688)
- [Oxygen deficiency co-treated with Blood Glucose deficiency co-treated with Particulate Matter] results in increased expression of DCSTAMP mRNA (PMID 33729688)
- [Oxygen deficiency co-treated with Blood Glucose deficiency co-treated with Particulate Matter] results in increased expression of DCUN1D2 mRNA (PMID 33729688)
- [Oxygen deficiency co-treated with Blood Glucose deficiency co-treated with Particulate Matter] results in decreased expression of DDC mRNA (PMID 33729688)
- 4-phenylbutyric acid inhibits the reaction [[Air Pollutants results in increased abundance of Particulate Matter] which results in increased expression of DDIT3 protein] (PMID 39442789)
- [Air Pollutants results in increased abundance of Particulate Matter] which results in increased expression of DDIT3 protein (PMID 39442789)
- [Air Pollutants results in increased abundance of Particulate Matter] which results in decreased expression of DDIT4 mRNA (PMID 28106813)
- [Oxygen deficiency co-treated with Blood Glucose deficiency co-treated with Particulate Matter] results in decreased expression of DDN mRNA (PMID 33729688)
- [Air Pollutants results in increased abundance of Particulate Matter] which results in decreased expression of DDX60 mRNA (PMID 28106813)
- [Air Pollutants results in increased abundance of Particulate Matter] which results in increased expression of DEFB5 mRNA (PMID 28106813)
- [Air Pollutants results in increased abundance of Particulate Matter] which results in decreased expression of DEPP1 mRNA (PMID 28106813)
- [Oxygen deficiency co-treated with Blood Glucose deficiency co-treated with Particulate Matter] results in increased expression of DERL3 mRNA (PMID 33729688)
- [Oxygen deficiency co-treated with Blood Glucose deficiency co-treated with Particulate Matter] results in decreased expression of DGKB mRNA (PMID 33729688)
- [Oxygen deficiency co-treated with Blood Glucose deficiency co-treated with Particulate Matter] results in increased expression of DHRS9 mRNA (PMID 33729688)
- [dan-shen root extract co-treated with Andrographis paniculata extract] inhibits the reaction [[Oxygen deficiency co-treated with Blood Glucose deficiency co-treated with Particulate Matter] results in decreased expression of DHX58 mRNA] (PMID 33729688)
- [Oxygen deficiency co-treated with Blood Glucose deficiency co-treated with Particulate Matter] results in decreased expression of DHX58 mRNA (PMID 33729688)
- [dan-shen root extract co-treated with Andrographis paniculata extract] inhibits the reaction [[Oxygen deficiency co-treated with Blood Glucose deficiency co-treated with Particulate Matter] results in decreased expression of DIAPH3 mRNA] (PMID 33729688)
- [Oxygen deficiency co-treated with Blood Glucose deficiency co-treated with Particulate Matter] results in decreased expression of DIAPH3 mRNA (PMID 33729688)
- [Oxygen deficiency co-treated with Blood Glucose deficiency co-treated with Particulate Matter] results in decreased expression of DKK3 mRNA (PMID 33729688)
- [Oxygen deficiency co-treated with Blood Glucose deficiency co-treated with Particulate Matter] results in decreased expression of DLG2 mRNA (PMID 33729688)
- [dan-shen root extract co-treated with Andrographis paniculata extract] inhibits the reaction [[Oxygen deficiency co-treated with Blood Glucose deficiency co-treated with Particulate Matter] results in decreased expression of DLGAP5 mRNA] (PMID 33729688)
- [Oxygen deficiency co-treated with Blood Glucose deficiency co-treated with Particulate Matter] results in decreased expression of DLGAP5 mRNA (PMID 33729688)
- [Air Pollutants results in increased abundance of Particulate Matter] which results in decreased expression of DLK1 mRNA (PMID 28106813)
- [Cholecalciferol co-treated with Dietary Fats co-treated with Particulate Matter] results in increased expression of DLL1 mRNA (PMID 36603807)
- [Cholecalciferol co-treated with Dietary Fats co-treated with Particulate Matter] results in increased expression of DLL1 protein (PMID 36603807)
- [Cholecalciferol co-treated with Dietary Fats co-treated with Particulate Matter] results in decreased expression of DLL4 mRNA (PMID 36603807)
- [Cholecalciferol co-treated with Dietary Fats co-treated with Particulate Matter] results in decreased expression of DLL4 protein (PMID 36603807)
- [Air Pollutants results in increased abundance of Particulate Matter] which results in increased expression of DMBT1 mRNA (PMID 28106813)
- [Oxygen deficiency co-treated with Blood Glucose deficiency co-treated with Particulate Matter] results in decreased expression of DNER mRNA (PMID 33729688)
- [Air Pollutants results in increased abundance of Particulate Matter] which results in increased expression of DNMT1 mRNA (PMID 30245447)
- [Air Pollutants results in increased abundance of Particulate Matter] which results in increased expression of DNMT1 protein (PMID 30245447)
- [Air Pollutants results in increased abundance of Particulate Matter] which results in increased expression of DNMT3B mRNA (PMID 30245447)
- [Air Pollutants results in increased abundance of Particulate Matter] which results in increased expression of DNMT3B protein (PMID 30245447)
- [Air Pollutants results in increased abundance of Particulate Matter] which results in decreased expression of DNPH1 mRNA (PMID 28106813)
- [Air Pollutants results in increased abundance of Particulate Matter] which results in decreased expression of DOS mRNA (PMID 28106813)
- [Air Pollutants results in increased abundance of Particulate Matter] which results in decreased expression of DPEP3 mRNA (PMID 28106813)
- Fructose affects the reaction [[Ozone co-treated with Particulate Matter] results in decreased expression of DPT mRNA] (PMID 23968387)
- [Ozone co-treated with Particulate Matter] results in decreased expression of DPT mRNA (PMID 23968387)
- [Particulate Matter co-treated with Fructose] results in decreased expression of DPT mRNA (PMID 23968387)
- [Oxygen deficiency co-treated with Blood Glucose deficiency co-treated with Particulate Matter] results in increased expression of DRD1 mRNA (PMID 33729688)
- [Particulate Matter co-treated with Volatile Organic Compounds] results in decreased expression of DRD2 mRNA (PMID 25265048)
- [Particulate Matter co-treated with Volatile Organic Compounds] results in increased expression of DRD5 mRNA (PMID 25265048)
- [dan-shen root extract co-treated with Andrographis paniculata extract] inhibits the reaction [[Oxygen deficiency co-treated with Blood Glucose deficiency co-treated with Particulate Matter] results in decreased expression of DTX3L mRNA] (PMID 33729688)
- [Oxygen deficiency co-treated with Blood Glucose deficiency co-treated with Particulate Matter] results in decreased expression of DTX3L mRNA (PMID 33729688)
- [Air Pollutants results in increased abundance of Particulate Matter] which results in decreased expression of DUSP4 mRNA (PMID 28106813)
- [Oxygen deficiency co-treated with Blood Glucose deficiency co-treated with Particulate Matter] results in increased expression of DUSP6 mRNA (PMID 33729688)
- [Oxygen deficiency co-treated with Blood Glucose deficiency co-treated with Particulate Matter] results in increased expression of ECEL1 mRNA (PMID 33729688)
- [Oxygen deficiency co-treated with Blood Glucose deficiency co-treated with Particulate Matter] results in decreased expression of ECM2 mRNA (PMID 33729688)
- [Oxygen deficiency co-treated with Blood Glucose deficiency co-treated with Particulate Matter] results in increased expression of EDIL3 mRNA (PMID 33729688)
- 2-(2-amino-3-methoxyphenyl)-4H-1-benzopyran-4-one inhibits the reaction [Particulate Matter results in increased susceptibility to EDN1 protein] (PMID 20561571)
- [Particulate Matter co-treated with Ozone] results in increased expression of EDN1 mRNA (PMID 16081523)
- 2-(2-amino-3-methoxyphenyl)-4H-1-benzopyran-4-one inhibits the reaction [Particulate Matter results in increased expression of EDNRA mRNA] (PMID 20561571)
- 2-(2-amino-3-methoxyphenyl)-4H-1-benzopyran-4-one inhibits the reaction [Particulate Matter results in increased expression of EDNRA protein] (PMID 20561571)
- Cycloheximide inhibits the reaction [Particulate Matter results in increased expression of EDNRA mRNA] (PMID 20561571)
- Cycloheximide inhibits the reaction [Particulate Matter results in increased expression of EDNRA protein] (PMID 20561571)
- Dactinomycin inhibits the reaction [Particulate Matter results in increased expression of EDNRA mRNA] (PMID 20561571)
- Dactinomycin inhibits the reaction [Particulate Matter results in increased expression of EDNRA protein] (PMID 20561571)
- [Oxygen deficiency co-treated with Blood Glucose deficiency co-treated with Particulate Matter] results in increased expression of EDNRA mRNA (PMID 33729688)
- pyrazolanthrone inhibits the reaction [Particulate Matter results in increased expression of EDNRA mRNA] (PMID 20561571)
- pyrazolanthrone inhibits the reaction [Particulate Matter results in increased expression of EDNRA protein] (PMID 20561571)
- U 0126 inhibits the reaction [Particulate Matter results in increased expression of EDNRA protein] (PMID 26496744)
- 2-(2-amino-3-methoxyphenyl)-4H-1-benzopyran-4-one inhibits the reaction [Particulate Matter promotes the reaction [Dimethyl Sulfoxide results in increased expression of EDNRB mRNA]] (PMID 20561571)
- 2-(2-amino-3-methoxyphenyl)-4H-1-benzopyran-4-one inhibits the reaction [Particulate Matter promotes the reaction [Dimethyl Sulfoxide results in increased expression of EDNRB protein]] (PMID 20561571)
- 2-(2-amino-3-methoxyphenyl)-4H-1-benzopyran-4-one inhibits the reaction [Particulate Matter results in increased expression of EDNRB mRNA] (PMID 20561571)
- 2-(2-amino-3-methoxyphenyl)-4H-1-benzopyran-4-one inhibits the reaction [Particulate Matter results in increased expression of EDNRB protein] (PMID 20561571)
- Cycloheximide inhibits the reaction [Particulate Matter results in increased expression of EDNRB mRNA] (PMID 20561571)
- Cycloheximide inhibits the reaction [Particulate Matter results in increased expression of EDNRB protein] (PMID 20561571)
- Dactinomycin inhibits the reaction [Particulate Matter results in increased expression of EDNRB mRNA] (PMID 20561571)
- Dactinomycin inhibits the reaction [Particulate Matter results in increased expression of EDNRB protein] (PMID 20561571)
- [Oxygen deficiency co-treated with Blood Glucose deficiency co-treated with Particulate Matter] results in increased expression of EDNRB mRNA (PMID 33729688)
- Particulate Matter results in increased expression of and results in increased secretion of EDNRB protein (PMID 32710959)
- pyrazolanthrone inhibits the reaction [Particulate Matter results in increased expression of EDNRB mRNA] (PMID 20561571)
- pyrazolanthrone inhibits the reaction [Particulate Matter results in increased expression of EDNRB protein] (PMID 20561571, 26496744)
- SB 203580 inhibits the reaction [Particulate Matter results in increased expression of EDNRB mRNA] (PMID 20561571)
- SB 203580 inhibits the reaction [Particulate Matter results in increased expression of EDNRB protein] (PMID 20561571, 26496744)
- Staurosporine inhibits the reaction [Particulate Matter results in increased expression of EDNRB mRNA] (PMID 20561571)
- Staurosporine inhibits the reaction [Particulate Matter results in increased expression of EDNRB protein] (PMID 20561571)
- U 0126 inhibits the reaction [Particulate Matter results in increased expression of EDNRB mRNA] (PMID 32710959)
- U 0126 inhibits the reaction [Particulate Matter results in increased expression of EDNRB protein] (PMID 26496744, 32710959)
- wedelolactone inhibits the reaction [Particulate Matter results in increased expression of EDNRB mRNA] (PMID 20561571)
- wedelolactone inhibits the reaction [Particulate Matter results in increased expression of EDNRB protein] (PMID 20561571)
- [Oxygen deficiency co-treated with Blood Glucose deficiency co-treated with Particulate Matter] results in increased expression of EFHD2 mRNA (PMID 33729688)
- [Oxygen deficiency co-treated with Blood Glucose deficiency co-treated with Particulate Matter] results in decreased expression of EFNB3 mRNA (PMID 33729688)
- [dan-shen root extract co-treated with Andrographis paniculata extract] inhibits the reaction [[Oxygen deficiency co-treated with Blood Glucose deficiency co-treated with Particulate Matter] results in decreased expression of EGFL6 mRNA] (PMID 33729688)
- [Oxygen deficiency co-treated with Blood Glucose deficiency co-treated with Particulate Matter] results in decreased expression of EGFL6 mRNA (PMID 33729688)
- [Air Pollutants results in increased abundance of Particulate Matter] which results in increased expression of EGR2 mRNA (PMID 29632393)
- [Oxygen deficiency co-treated with Blood Glucose deficiency co-treated with Particulate Matter] results in increased expression of EGR2 mRNA (PMID 33729688)
- [Oxygen deficiency co-treated with Blood Glucose deficiency co-treated with Particulate Matter] results in increased expression of EIF1A mRNA (PMID 33729688)
- [dan-shen root extract co-treated with Andrographis paniculata extract] inhibits the reaction [[Oxygen deficiency co-treated with Blood Glucose deficiency co-treated with Particulate Matter] results in decreased expression of EIF2AK2 mRNA] (PMID 33729688)
- [Oxygen deficiency co-treated with Blood Glucose deficiency co-treated with Particulate Matter] results in decreased expression of EIF2AK2 mRNA (PMID 33729688)
- [Oxygen deficiency co-treated with Blood Glucose deficiency co-treated with Particulate Matter] results in increased expression of ELANE mRNA (PMID 33729688)
- [Oxygen deficiency co-treated with Blood Glucose deficiency co-treated with Particulate Matter] results in increased expression of ELAVL4 mRNA (PMID 33729688)
- [Oxygen deficiency co-treated with Blood Glucose deficiency co-treated with Particulate Matter] results in increased expression of EMB mRNA (PMID 33729688)
- [dan-shen root extract co-treated with Andrographis paniculata extract] inhibits the reaction [[Oxygen deficiency co-treated with Blood Glucose deficiency co-treated with Particulate Matter] results in decreased expression of EME1 mRNA] (PMID 33729688)
- [Oxygen deficiency co-treated with Blood Glucose deficiency co-treated with Particulate Matter] results in decreased expression of EME1 mRNA (PMID 33729688)
